A drug

[Properties]
  Formula: (C6H5O3)3. Fe
  Exact mass: 431.0065
  Mol weight: 431.15

[Efficacy]
  Anti-anemic, Hematinic, Supplement (iron)

[Class]
  Blood modifier agent
  DG01694  Iron preparation

This drug is Ferric maltol (USAN/INN).
KEGG drug D10833
Also called: Accrufer (TN); Feraccru (TN)

[Classification]
  Anatomical Therapeutic Chemical (ATC) classification > B BLOOD AND BLOOD FORMING ORGANS > B03 ANTIANEMIC PREPARATIONS > B03A IRON PREPARATIONS > B03AB Iron trivalent, oral preparations > B03AB10 Ferric maltol
  USP drug classification > Electrolytes/Minerals/Metals/Vitamins > Electrolyte/ Mineral Replacement > Ferric Maltol
  Drug groups > Blood modifier agent > DG01694  Iron preparation
  New drug approvals in the USA [br08319.html] > New molecular entities and new therapeutic biological products
  New drug approvals in Europe [br08329.html] > European public assessment reports (EPAR) authorised medicine
  New drug approvals in the USA, Europe and Japan [br08328.html] > Approval dates by FDA, EMA and PMDA

[Comment]
  Treatment of iron deficiency
  ATC code: B03AB10
  Product: D10833<US>

[Cross-references]
  CAS: 33725-54-1
  PubChem: 319902633
